A compound

Properties
Formula: C12H8O4
Exact mass: 216.0423
Mol weight: 216.19

This compound is Isobergapten.
KEGG compound C18082

Cross-references
CAS: 482-48-4
PubChem: 96024299
ChEBI: 81487
KNApSAcK: C00037321
J-GLOBAL: J13.193H
